Sipa1 (MGI:MGI:107576)
GO-CAM causal activity model. Organism: Mus musculus.

Annotated activities:
- Sipa1 acts causally upstream of or within regulation of cell cycle [PMID 7799964]